Protein: SGK1 (serum/glucocorticoid regulated kinase 1)
Organism: Homo sapiens
Source: PhosphoSitePlus regulatory sites
Protein type: EC 2.7.11.1; KINASE; Kinase, protein; Motility/polarity/chemotaxis; Protein kinase, AGC; Protein kinase, Ser/Thr (non-receptor)
UniProt: O00141

Modified sites with a known effect (6):
- S78 phosphorylation: ANPSPPPsPSQQINL | process: cell cycle regulation | PMID 11254654
- T256 phosphorylation: EHNSTTStFCGTPEY | domain Pkinase | function: molecular association, regulation; phosphorylation; enzymatic activity, induced | process: apoptosis, inhibited; transcription, induced; signaling pathway regulation | note: induces phosphorylation of NEDD4L and CFTR;  regulates aldosterone-stimulated SGK1-NFkB pathway for glomerular fibrosis and inflammation; HSP90 is required for SGK kinase activity.; IkB phosphorylation increased; phosphorylates Tau at S214; adhesion dependent activation | PMID 10191262; 11096081; 11956329; 18456663; 22042038; 25384981; 33890983
- T369 phosphorylation: DLINKKItPPFNPNV | function: enzymatic activity, induced | PMID 11096081
- S397 phosphorylation: TEEPVPNsIGKSPDS | domain Pkinase_C | function: phosphorylation; enzymatic activity, induced | note: induces phosphorylation at S422 | PMID 37343701
- S401 phosphorylation: VPNSIGKsPDSVLVT | domain Pkinase_C | function: phosphorylation; enzymatic activity, induced | note: induces phosphorylation at S422 | PMID 37343701
- S422 phosphorylation: AEAFLGFsYAPPTDS | domain Pkinase_C | function: protein stabilization; molecular association, regulation; intracellular localization; phosphorylation; enzymatic activity, induced | process: cell cycle regulation; cell growth, inhibited; apoptosis, inhibited; transcription, inhibited; signaling pathway regulation | note: induces NDRG1 phosphorylation | PMID 10191262; 11096081; 11832334; 11956329; 18456663; 19232516; 25384981; 30837283; 33890983; 34679726; 35588785; 37343701
